Iothalamate sodium I 125 (USP)
KEGG drug D04595
Also called: Sodium iotalamate (125I) (INN); Glofil-125 (TN)

Properties
- Formula: C11H8I3N2O4. Na
- Exact mass: 629.7520
- Mol weight: 635.89

Efficacy
- Diagnostic aid, Radioactive agent

Classification
- Anatomical Therapeutic Chemical (ATC) classification > V VARIOUS > V08 CONTRAST MEDIA > V08A X-RAY CONTRAST MEDIA, IODINATED > V08AA Watersoluble, nephrotropic, high osmolar X-ray contrast media > V08AA04 Iotalamic acid
- Anatomical Therapeutic Chemical (ATC) classification > V VARIOUS > V09 DIAGNOSTIC RADIOPHARMACEUTICALS > V09C RENAL SYSTEM > V09CX Other renal system diagnostic radiopharmaceuticals > V09CX03 Sodium iothalamate (125I)

Comment
- ATC code: V08AA04 V09CX03
- Chemical structure group: DG01175
- Product (DG01175): D01999<US> D04595<US>

Cross-references
- CAS: 17692-74-9
- PubChem: 47206439
- LigandBox: D04595
